GMP biosynthesis via salvage pathway in Erwinia tasmaniensis (strain DSM 17950 / CFBP 7177 / CIP 109463 / NCPPB 4357 / Et1/99)

Class: Purine metabolism

Sub-pathway: GMP from guanine
Step 1 of 1: Xanthine-guanine phosphoribosyltransferase, gene gpt (ETA_25980), UniProt B2VHN3, EC 2.4.2.-, 2.4.2.22
  guanine + 5-phospho-alpha-D-ribose 1-diphosphate => GMP + diphosphate [RHEA:25424]
  xanthine + 5-phospho-alpha-D-ribose 1-diphosphate => XMP + diphosphate [RHEA:10800]
  hypoxanthine + 5-phospho-alpha-D-ribose 1-diphosphate => IMP + diphosphate [RHEA:17973]
  Cofactors: Mg(2+)
  Location: Cell inner membrane; Peripheral membrane protein
  Evidence for the pathway: by sequence model
